Relations of Homo sapiens ERG in Comparative Toxicogenomics Database, through Pathway Commons
Pathway Commons computed the links between genes from records about chemicals. Many just mean that two genes share a chemical or a treatment in the cited papers.

ERG controls expression of VWF [PMID 29571895].
ERG has its expression controlled by H2AX [PMID 23272087]; NOG [PMID 27188386].
ERG has its state changed by CGB3 [PMID 19541795, 20601956, 20667998, 21427060]; CGB5 [PMID 19541795, 20601956, 20667998, 21427060]; CGB8 [PMID 19541795, 20601956, 20667998, 21427060]; GCLC [PMID 18556457, 29571895]; SHBG [PMID 16926255, 20601956]; SLC39A8 [PMID 18556457, 29571895]; SP1 [PMID 18556457, 29571895]; TOP2B.
ERG is affected by 17beta-estradiol [PMID 36828454]; 17beta-hydroxy-5alpha-androstan-3-one [PMID 24759320]; 5-aza-2'-deoxycytidine [PMID 19108891, 19194470]; Aflatoxin B2 alpha [PMID 30157460]; FR900359 [PMID 37730182]; S-(1,2-dichlorovinyl)-L-cysteine [PMID 35811015]; Salinomycin [PMID 22215106]; aflatoxin B1 [PMID 27153756, 30157460]; androgen [PMID 20601956]; aristolochic acid A [PMID 33212167]; benzo[a]pyrene [PMID 22316170, 27901495]; benzo[e]pyrene [PMID 30157460]; bisphenol A [PMID 31601247, 32156529, 35378123, 36828454]; cadmium dichloride [PMID 29571895]; cobalt dichloride [PMID 19320972]; cyclophosphamide [PMID 17403535]; dorsomorphin [PMID 27188386]; endosulfan [PMID 30090376]; fluvastatin [PMID 16996129]; fulvestrant [PMID 31601247]; lipopolysaccharide [PMID 35811015]; methapyrilene [PMID 30157460]; paracetamol [PMID 26690555]; sulforaphane [PMID 19805354]; triadimefon [PMID 26705709].
ERG is affected by trichostatin A [PMID 19805354]; valproic acid [PMID 23179753, 24383497, 25979313, 26272509, 27188386, 28001369]; zearalenone [PMID 36828454]; zoledronic acid [PMID 16996129].
ERG is in a complex with AR; BRD4; MYC; VWF.